Text mining of the figure suggests these Homo sapiens genes: MIR224, PTEN, MIR4507, TP53, PHLPP2, PHLPP1, FOXO1, CELF2, ID3, RAC1, MIR4299, MIR448, MIR138-1

Caption: Linkage between microRNAs associated with the PI3K /AKT pathway and their targets in lung cancer.
Paper: Advances in the role of microRNAs associated with the PI3K/AKT signaling pathway in lung cancer. Yanting Wang, et al. Front Oncol. 2023;13:1279822. PMC10758458, F3
Pathway figure: Advances in the role of microRNAs associated with the PI3K/AKT signaling pathway in lung cancer
